Caption: General overview of amino acids metabolism. Scheme showing the main amino acid-fueled and amino acid-generating metabolic pathways (in italic) and cellular processes (in green boxes). Dotted lines indicate a pathway consisting of several reactions. Abbreviations: αKG: α-ketoglutarate, BCAAs: branched chain amino acids, (N)EAAs: (non-)essential amino acids, ECM: extracellular matrix, ETC: electron transport chain, GSH: glutathione, OAA: oxaloacetic acid, PPP: pentose phosphate pathway, SSP: serine synthesis pathway, TAA: transaminase, TCA cycle: tri-carboxylic acid cycle, THF: tetrahydrofolate. Three-letter abbreviations are defined in .
Paper: Amino acid metabolism in skeletal cells. Claire-Sophie Devignes, et al. Bone Rep. 2022 Dec;17:101620. PMC9475269, F1
Pathway figure: Amino acid metabolism in skeletal cells
